Automatic matches of the figure's words to Homo sapiens gene names (unchecked): MTOR, USP10, RBCK1, MDM2, TRIM47

Caption: The role of Deubiquitylase in the p53 signaling pathway signaling pathway. MDM2, TRIM47, RBCK1 can ubiquitinate and degrade p53, which affects the development of RCC cells. USP10 deubiquitinates p53 and stabilizes it, counteracting the degradation of p53 by MDM2
Paper: Dysregulation of ubiquitination modification in renal cell carcinoma. Hongjie You, et al. Front Genet. 2024;15(NA). PMC11693700, F7
Pathway figure: Deubiquitylase in the p53 signaling pathway signaling pathway
